Matrilin-1 complex
Organism: Homo sapiens
Complex Portal accession: CPX-4423
Also called: Matrilin-1 homotrimer; Cartilage matrix protein complex
Assembly: Homotrimer

A cartilage extracellular matrix complex that mediates interactions between major components of the extracellular matrix such as collagens and proteoglycans and contributes to their fibrillar network.

Properties: The structure of all matrilins is conserved: one or two von Willebrand factor A-like domains are interspersed by a variable number of epidermal growth factor-like calcium-binding domains and a small, C-terminal coiled-coil alpha-helical domain that facilitates oligomerisation. Matrilin-1 mainly assembles as trimers but may also form tetramers. It also combines with Matrilin-3 forming heterotrimers, -tetramers and -oligomers (CPX-4503).

Gene Ontology: matrilin complex (GO:0120216); calcium ion binding (GO:0005509); extracellular matrix structural constituent (GO:0005201); extracellular matrix organization (GO:0030198); extracellular matrix (GO:0031012)

Components:
MATN1 (Matrilin-1, UniProt P21941), 3 copies

Evidence: biological system reconstruction evidence based on inference from background scientific knowledge used in manual assertion (ECO:0005547)
References: PMID 15075323, PMID 10367731, PMID 9699631, PMID 29310791, PMID 10660556, PMID 9651330, PMID 10397755, PMID 1600245